Krt13 (MGI:MGI:101925)
GO-CAM causal activity model. Organism: Mus musculus.

Annotated activities:
- Krt13 has protein binding; input Krt7 [physical interaction: PMID 11591653]